MNXR134479: short-chain dehydrogenase/reductase (SDR) family protein

Reaction: NADH + H(+) + 3alpha,21-Dihydroxy-5beta-pregnane-11,20-dione = Tetrahydrocorticosterone + NAD(+)
Mass and charge balanced.
EC numbers: 1.1.1.146 (11beta-hydroxysteroid dehydrogenase)

The same reaction in each source database:
- ModelSEED rxn03309 (short-chain dehydrogenase/reductase (SDR) family protein; R_R04839_c; Tetrahydrocorticosterone:NADP+ 11-oxidoreductase): NAD + Tetrahydrocorticosterone = NADH + H+ + 5beta-Pregnane-3alpha,21-diol-11,20-dione
